Pathway figure: An Integrated Ontology Resource to Explore and Study Host-Virus Relationships
Paper: An Integrated Ontology Resource to Explore and Study Host-Virus Relationships. Patrick Masson, et al. PLoS One. 2014;9(9):e108075. PMC4169452, Figure 2
Possible Homo sapiens genes, matched automatically to the figure's text: AN, MAVS, TH, TRIM25, SAMD9L, LZTR1

Caption: All global processes are listed and some links allow browsing down in the controlled vocabulary hierarchy. B) Inhibition of host RLR pathway by virus ViralZone. An illustration describes the RLR antiviral signaling pathway. Known viral proteins inhibiting this pathway are indicated in red circles. A side menu allows reaching description pages for each part of the pathway. (C) “Inhibition of host RIG-I by virus” page describes the host process targeted by viruses, and displays viral proteins inhibiting this activity coded by Lyssavirus, Arenavirus, Influenzavirus A and Pneumovirus. The text describes this host-virus interaction at a molecular level, and a table displays known viruses and their method used to evade RIG-I antiviral defense. To the left, links to the corresponding UniProtKB keyword and GO term allow users to visit these resources and access to all annotated proteins related to the corresponding ontology term (). The field “virus” contains the list of viruses attacking this process, a publication source, and a link to ViralZone virus fact sheet for each virus. Most pages give direct access to reviewed UniProtKB entries annotated with corresponding keyword within “protein by strain” and “protein by name” tabs. An illustration describes the RLR antiviral signaling pathway, and identified viral proteins interfering with RIG-I are indicated in red circles.
